One subsystem of iETEC_1333, a genome-scale metabolic model of Escherichia coli ETEC H10407: 116 reactions and 75 genes.

1. Silver transport out via proton antiport
   Silver [cytosol] + H+ [extracellular space] -> Silver [extracellular space] + H+ [cytosol]
   Genes: ETEC_0600 and ETEC_0601 and ETEC_0602 and ETEC_0603

2. Aerobactin reductase
   2 Aerobactin + FADH2 -> 2 Aerobactin minus Fe3 + FAD + 2 Fe2+ + 2 H+  (cytosol)

3. Aerobactin secretion (to periplasm)
   Aerobactin minus Fe3 [cytosol] + H+ [periplasm] -> Aerobactin minus Fe3 [periplasm] + H+ [cytosol]

4. Iron (Fe+2) transport out via proton antiport (periplasm)
   Fe2+ [cytosol] + H+ [periplasm] -> Fe2+ [periplasm] + H+ [cytosol]
   Genes: ETEC_4184

5. Iron (II) transport via ABC system (periplasm)
   ATP [cytosol] + Fe2+ [periplasm] + H2O [cytosol] -> ADP [cytosol] + Fe2+ [cytosol] + H+ [cytosol] + Phosphate [cytosol]
   Genes: ETEC_3659

6. Iron (II) transport in via proton symport (periplasm)
   Fe2+ [periplasm] + H+ [periplasm] -> Fe2+ [cytosol] + H+ [cytosol]
   Genes: ETEC_2510

7. Iron (+2) transport in via permease (no H+)
   Fe2+ [periplasm] -> Fe2+ [cytosol]
   Genes: ETEC_3312

8. Ferroxidase, EC 1.16.3.1
   4 Fe2+ + 4 H+ + O2 -> 4 Iron (Fe3+) + 2 H2O  (periplasm)
   Genes: ETEC_0119

9. Iron (III) transport via ABC system (periplasm to cytoplasm), EC 3.6.3.30
   ATP [cytosol] + Iron (Fe3+) [periplasm] + H2O [cytosol] -> ADP [cytosol] + Iron (Fe3+) [cytosol] + H+ [cytosol] + Phosphate [cytosol]

10. Aerobactin reductase
   2 Aerobactin + Reduced FMN -> 2 Aerobactin minus Fe3 + 2 Fe2+ + FMN + 2 H+  (cytosol)

11. Aerobactin reductase
   2 Aerobactin + Reduced riboflavin -> 2 Aerobactin minus Fe3 + 2 Fe2+ + 2 H+ + Riboflavin  (cytosol)

12. Aerobactin Fe-loading reaction (spontaneous)
   Aerobactin minus Fe3 + Iron (Fe3+) -> Aerobactin  (extracellular space)
   Genes: none (spontaneous)

13. Coprogen(Fe(III)) reductase
   2 Coprogen + FADH2 -> 2 Coprogen unloaded (no Fe(III)) + FAD + 2 Fe2+ + 2 H+  (cytosol)

14. Coprogen unloaded secretion
   Coprogen unloaded (no Fe(III)) [cytosol] + H+ [periplasm] -> Coprogen unloaded (no Fe(III)) [periplasm] + H+ [cytosol]

15. Coprogen unloaded secretion (extracellular)
   Coprogen unloaded (no Fe(III)) [periplasm] + H+ [periplasm] -> Coprogen unloaded (no Fe(III)) [extracellular space] + H+ [cytosol]

16. Coprogen Fe-loading reaction (spontaneaous)
   Coprogen unloaded (no Fe(III)) + Iron (Fe3+) -> Coprogen  (extracellular space)
   Genes: none (spontaneous)

17. Coprogen(Fe(III)) reductase
   2 Coprogen + Reduced FMN -> 2 Coprogen unloaded (no Fe(III)) + 2 Fe2+ + FMN + 2 H+  (cytosol)

18. Coprogen(Fe(III)) reductase
   2 Coprogen + Reduced riboflavin -> 2 Coprogen unloaded (no Fe(III)) + 2 Fe2+ + 2 H+ + Riboflavin  (cytosol)

19. Copper (Cu +1) ABC transporter (periplasm), EC 3.6.3.54
   ATP [cytosol] + Cu+ [cytosol] + H2O [cytosol] -> ADP [cytosol] + Cu+ [periplasm] + H+ [cytosol] + Phosphate [cytosol]
   Genes: ETEC_0536

20. Cuprous Oxidase (Cu+1), EC 1.16.3
   4 Cu+ + 4 H+ + O2 -> 4 Copper + 2 H2O  (periplasm)
   Genes: ETEC_0119

21. Copper transport in via permease (no H+)
   Copper [periplasm] -> Copper [cytosol]
   Genes: ETEC_3312

22. Copper (Cu+2) ABC transporter (periplasm), EC 3.6.3.4
   ATP [cytosol] + Copper [cytosol] + H2O [cytosol] -> ADP [cytosol] + Copper [periplasm] + H+ [cytosol] + Phosphate [cytosol]
   Genes: ETEC_3715

23. Chloride transport out via proton antiport (2:1) (periplasm)
   2 Chloride [periplasm] + H+ [cytosol] -> 2 Chloride [cytosol] + H+ [periplasm]
   Genes: ETEC_0151 or ETEC_1626

24. Cyanide sulfurtransferase (periplasmic), EC 2.8.1.1
   Hydrogen cyanide + Thiosulfate -> H+ + Sulfite + Thiocyanate  (periplasm)
   Genes: ETEC_1412

25. Calcium (Ca+2) transport out via proton antiport (periplasm)
   Calcium [cytosol] + H+ [periplasm] -> Calcium [periplasm] + H+ [cytosol]
   Genes: ETEC_1322

26. Calcium / sodium antiporter (1:1)
   Calcium [cytosol] + Sodium [periplasm] <-> Calcium [periplasm] + Sodium [cytosol]
   Genes: ETEC_3461

27. Fe-enterobactin transport via ABC system (periplasm), EC 3.6.3.34
   ATP [cytosol] + Fe-enterobactin [periplasm] + H2O [cytosol] -> ADP [cytosol] + Fe-enterobactin [cytosol] + H+ [cytosol] + Phosphate [cytosol]
   Genes: ETEC_0622 and ETEC_0618 and ETEC_0620 and ETEC_0619

28. Enterochelin Esterase (Fe containing)
   Fe-enterobactin + 3 H2O -> 3 2,3-dihydroxybenzoylserine + Iron (Fe3+) + 3 H+  (cytosol)
   Genes: ETEC_0614

29. Fe-enterobactin reduction (Fe(III)-unloading)
   FADH2 + 2 Fe-enterobactin -> 2 Enterochelin + FAD + 2 Fe2+ + 2 H+  (cytosol)

30. Enterochelin Esterase, EC 3.1.1
   Enterochelin + 3 H2O -> 3 2,3-dihydroxybenzoylserine + 3 H+  (cytosol)
   Genes: ETEC_0614

31. Enterobactin hydrolase
   Enterochelin + H2O -> 2-3-dihydroxybenzoylserine trimer  (cytosol)
   Genes: ETEC_0614

32. Fe-enterobactin reduction (Fe(III)-unloading)
   2 Fe-enterobactin + Reduced FMN -> 2 Enterochelin + 2 Fe2+ + FMN + 2 H+  (cytosol)

33. Fe-enterobactin reduction (Fe(III)-unloading)
   2 Fe-enterobactin + Reduced riboflavin -> 2 Enterochelin + 2 Fe2+ + 2 H+ + Riboflavin  (cytosol)

34. Enterochelin transport (secretion periplasm)
   Enterochelin [periplasm] + H+ [periplasm] -> Enterochelin [extracellular space] + H+ [cytosol]
   Genes: ETEC_3307

35. Enterobactin Fe(III) binding (spontaneous)
   Enterochelin + Iron (Fe3+) -> Fe-enterobactin  (extracellular space)
   Genes: none (spontaneous)

36. FMNH2-dependent monooxygenase, EC 1.14.14.5
   Reduced FMN + Isethionic acid + O2 -> FMN + Glycolaldehyde + H2O + H+ + Sulfite  (cytosol)
   Genes: ETEC_1003

37. FMNH2-dependent monooxygenase (methanesulfonate), EC 1.14.14.34, 1.14.14.5
   Reduced FMN + Methanesulfonate + O2 -> Formaldehyde + FMN + H2O + H+ + Sulfite  (cytosol)
   Genes: ETEC_1003

38. FMNH2-dependent monooxygenase (ethanesulfonate)
   Ethanesulfonate + Reduced FMN + O2 -> Acetaldehyde + FMN + H2O + H+ + Sulfite  (cytosol)
   Genes: ETEC_1003

39. FMNH2-dependent monooxygenase (butanesulfonate), EC 1.14.14.5
   Butanesulfonate + Reduced FMN + O2 -> Butanal + FMN + H2O + H+ + Sulfite  (cytosol)
   Genes: ETEC_1003

40. FMNH2-dependent monooxygenase (sulfoacetate)
   Reduced FMN + O2 + Sulfoacetate -> FMN + Glyoxylate + H2O + H+ + Sulfite  (cytosol)
   Genes: ETEC_1003

41. Iron transport from ferric-dicitrate via ABC system (periplasm)
   ATP [cytosol] + Fe(III)dicitrate [periplasm] + H2O [cytosol] -> ADP [cytosol] + 2 Citrate [cytosol] + Iron (Fe3+) [cytosol] + H+ [cytosol] + Phosphate [cytosol]
   Genes: ETEC_3163 and ETEC_3164 and ETEC_3165 and ETEC_3166

42. Ferric 2,3-dihydroxybenzoylserine transport via ABC system (periplasm)
   ATP [cytosol] + Ferric 2,3-dihydroxybenzoylserine [periplasm] + H2O [cytosol] -> ADP [cytosol] + Ferric 2,3-dihydroxybenzoylserine [cytosol] + H+ [cytosol] + Phosphate [cytosol]
   Genes: ETEC_0622 and ETEC_0618 and ETEC_0620 and ETEC_0619

43. Release of Fe(III) from ferric 2,3-dihydroxybenzoylserine
   Ferric 2,3-dihydroxybenzoylserine -> 2,3-dihydroxybenzoylserine + Iron (Fe3+)  (cytosol)

44. Ferric-dicitrate transport via ABC system (periplasm)
   ATP [cytosol] + Fe(III)hydroxamate [periplasm] + H2O [cytosol] -> ADP [cytosol] + Fe(III)hydroxamate [cytosol] + H+ [cytosol] + Phosphate [cytosol]
   Genes: ETEC_0149 and ETEC_0147 and ETEC_0148

45. Fe(III)hydroxamate reductase
   FADH2 + 2 Fe(III)hydroxamate -> FAD + 2 Fe2+ + 2 Fe(III)hydoxamate, unloaded + 2 H+  (cytosol)

46. Fe(III)hydroxamate unloaded secretion
   Fe(III)hydoxamate, unloaded [cytosol] + H+ [periplasm] -> Fe(III)hydoxamate, unloaded [periplasm] + H+ [cytosol]

47. Fe(III)hydroxamate unloaded secretion (extracellular)
   Fe(III)hydoxamate, unloaded [periplasm] + H+ [periplasm] -> Fe(III)hydoxamate, unloaded [extracellular space] + H+ [cytosol]

48. Fe(III) hydroxamate Fe-loading reaction (spontaneaous)
   Iron (Fe3+) + Fe(III)hydoxamate, unloaded -> Fe(III)hydroxamate  (extracellular space)
   Genes: none (spontaneous)

49. Fe(III)hydroxamate reductase
   2 Fe(III)hydroxamate + Reduced FMN -> 2 Fe2+ + 2 Fe(III)hydoxamate, unloaded + FMN + 2 H+  (cytosol)

50. Fe(III)hydroxamate reductase
   2 Fe(III)hydroxamate + Reduced riboflavin -> 2 Fe2+ + 2 Fe(III)hydoxamate, unloaded + 2 H+ + Riboflavin  (cytosol)

51. Ferrichrome transport via ABC system (periplasm), EC 3.6.3.34
   ATP [cytosol] + Ferrichrome [periplasm] + H2O [cytosol] -> ADP [cytosol] + Ferrichrome [cytosol] + H+ [cytosol] + Phosphate [cytosol]
   Genes: ETEC_0149 and ETEC_0147 and ETEC_0148

52. Ferrichrome reductase
   FADH2 + 2 Ferrichrome -> FAD + 2 Fe2+ + 2 Ferrichrome minus Fe(III) + 2 H+  (cytosol)

53. Ferrichrome (minus Fe) secretion (to periplasm)
   Ferrichrome minus Fe(III) [cytosol] + H+ [periplasm] -> Ferrichrome minus Fe(III) [periplasm] + H+ [cytosol]

54. Ferrichrome (minus Fe) secretion (to extracellular)
   Ferrichrome minus Fe(III) [periplasm] + H+ [periplasm] -> Ferrichrome minus Fe(III) [extracellular space] + H+ [cytosol]

55. Ferrichrome Fe(III)-loading reaction (spontaneous)
   Iron (Fe3+) + Ferrichrome minus Fe(III) -> Ferrichrome  (extracellular space)
   Genes: none (spontaneous)

56. Ferrichrome reductase
   2 Ferrichrome + Reduced FMN -> 2 Fe2+ + 2 Ferrichrome minus Fe(III) + FMN + 2 H+  (cytosol)

57. Ferrichrome reductase
   2 Ferrichrome + Reduced riboflavin -> 2 Fe2+ + 2 Ferrichrome minus Fe(III) + 2 H+ + Riboflavin  (cytosol)

58. Ferroxamine transport via ABC system (periplasm)
   ATP [cytosol] + Generic ferrioxamine-Fe-III [periplasm] + H2O [cytosol] -> ADP [cytosol] + Generic ferrioxamine-Fe-III [cytosol] + H+ [cytosol] + Phosphate [cytosol]
   Genes: ETEC_0149 and ETEC_0147 and ETEC_0148

59. Ferroxamine reductase
   FADH2 + 2 Generic ferrioxamine-Fe-III -> FAD + 2 Fe2+ + 2 Ferroxamine minus Fe(3) + 2 H+  (cytosol)
   Genes: ETEC_4669

60. Ferroxamine (minus Fe3) secretion (to periplasm)
   Ferroxamine minus Fe(3) [cytosol] + H+ [periplasm] -> Ferroxamine minus Fe(3) [periplasm] + H+ [cytosol]

61. Ferroxamine (minus Fe3) secretion (to extracellular)
   Ferroxamine minus Fe(3) [periplasm] + H+ [periplasm] -> Ferroxamine minus Fe(3) [extracellular space] + H+ [cytosol]

62. Ferroxamine Fe3-loading reaction (spontaneous)
   Iron (Fe3+) + Ferroxamine minus Fe(3) -> Generic ferrioxamine-Fe-III  (extracellular space)
   Genes: none (spontaneous)

63. Ferroxamine reductase
   2 Generic ferrioxamine-Fe-III + Reduced FMN -> 2 Fe2+ + 2 Ferroxamine minus Fe(3) + FMN + 2 H+  (cytosol)
   Genes: ETEC_4669

64. Ferroxamine reductase
   2 Generic ferrioxamine-Fe-III + Reduced riboflavin -> 2 Fe2+ + 2 Ferroxamine minus Fe(3) + 2 H+ + Riboflavin  (cytosol)
   Genes: ETEC_4669

65. Hydrogen sulfide oxidation
   Hydrogen sulfide + 2 O2 -> 2 H+ + Sulfate  (cytosol)

66. Mercury (Hg+2) ABC transporter (periplasm)
   ATP [cytosol] + H2O [cytosol] + Mercury charged 2 [cytosol] -> ADP [cytosol] + H+ [cytosol] + Mercury charged 2 [periplasm] + Phosphate [cytosol]
   Genes: ETEC_3715

67. Mercury (Hg+2) transport out via proton antiport (periplasm)
   H+ [periplasm] + Mercury charged 2 [cytosol] -> H+ [cytosol] + Mercury charged 2 [periplasm]
   Genes: ETEC_4184

68. Magnesium (Mg+2) transport in/out via proton antiport (periplasm)
   2 H+ [cytosol] + Magnesium [periplasm] <-> 2 H+ [periplasm] + Magnesium [cytosol]

69. Magnesium (+2) transport in via diffusion
   Magnesium [periplasm] -> Magnesium [cytosol]
   Genes: ETEC_4094

70. Magnesium (Mg+2) ABC transporter (ubtake, periplasm), EC 3.6.3.2
   ATP [cytosol] + H2O [cytosol] + Magnesium [periplasm] -> ADP [cytosol] + H+ [cytosol] + Magnesium [cytosol] + Phosphate [cytosol]
   Genes: ETEC_4590

71. Molybdate transport via ABC system (periplasm), EC 3.6.3.29
   ATP [cytosol] + H2O [cytosol] + Molybdate [periplasm] -> ADP [cytosol] + H+ [cytosol] + Molybdate [cytosol] + Phosphate [cytosol]
   Genes: (ETEC_0767 and ETEC_0768 and ETEC_0769) or (ETEC_2535 and ETEC_2537 and ETEC_2536 and ETEC_4186) or (ETEC_2535 and ETEC_2538 and ETEC_2537 and ETEC_2536)

72. Sodium proton antiporter (H:NA is 1.5) (periplasm)
   3 H+ [periplasm] + 2 Sodium [cytosol] -> 3 H+ [cytosol] + 2 Sodium [periplasm]
   Genes: ETEC_1290

73. Sodium proton antiporter (H:NA is 2) (periplasm)
   2 H+ [periplasm] + Sodium [cytosol] -> 2 H+ [cytosol] + Sodium [periplasm]
   Genes: ETEC_0017

74. Sodium transport out via proton antiport (cytoplasm to periplasm)
   H+ [periplasm] + Sodium [cytosol] -> H+ [cytosol] + Sodium [periplasm]
   Genes: ETEC_0909 or ETEC_1322

75. Nitrious oxide transport (diffusion)
   Nitrous oxide [periplasm] <-> Nitrous oxide [cytosol]
   Genes: none (spontaneous)

76. Ammonia reversible transport (periplasm)
   Ammonium [periplasm] <-> Ammonium [cytosol]
   Genes: ETEC_0504 (can also be spontaneous)

77. NO transport (diffusion)
   Nitric oxide [periplasm] <-> Nitric oxide [cytosol]
   Genes: none (spontaneous)

78. O2 transport via diffusion (periplasm)
   O2 [periplasm] <-> O2 [cytosol]
   Genes: none (spontaneous)

79. Phosphate reversible transport via symport (periplasm)
   H+ [periplasm] + Phosphate [periplasm] <-> H+ [cytosol] + Phosphate [cytosol]
   Genes: ETEC_3261

80. Phosphate transport via ABC system (uptake, periplasm), EC 3.6.3.27
   ATP [cytosol] + H2O [cytosol] + Phosphate [periplasm] -> ADP [cytosol] + H+ [cytosol] + 2 Phosphate [cytosol]
   Genes: ETEC_4017 and ETEC_4016 and ETEC_4018 and ETEC_4019

81. SO2 transport via diffusion (periplasm)
   Sulfur dioxide [periplasm] <-> Sulfur dioxide [cytosol]
   Genes: none (spontaneous)

82. Sulfate transport in via proton symport (periplasm to cytoplasm)
   H+ [periplasm] + Sulfate [periplasm] -> H+ [cytosol] + Sulfate [cytosol]
   Genes: ETEC_1310

83. Selenate transport via proton symport (periplasm)
   2 H+ [periplasm] + Selenate [periplasm] -> 2 H+ [cytosol] + Selenate [cytosol]
   Genes: ETEC_2535 and ETEC_2538 and ETEC_2537 and ETEC_2536

84. Selenite transport via proton symport (periplasm)
   H+ [periplasm] + Selenite [periplasm] -> H+ [cytosol] + Selenite [cytosol]
   Genes: ETEC_2535 and ETEC_2538 and ETEC_2537 and ETEC_2536

85. Selenate glutathione reductase
   4 Reduced glutathione + 2 H+ + Selenite -> Selenodiglutathione + Oxidized glutathione + 3 H2O  (cytosol)

86. Selenate glutathione reductase II
   Selenodiglutathione + H+ + NADPH -> Glutathiolselenolate + Reduced glutathione + NADP+  (cytosol)

87. Selenate glutathione reductase III
   Glutathiolselenolate + NADPH -> Reduced glutathione + NADP+ + Selenide  (cytosol)

88. Arsenate reductase, EC 1.20.4.1
   Arsenate + 2 Reduced glutathione -> Arsenite + Oxidized glutathione + H2O  (cytosol)
   Genes: ETEC_3750 and ETEC_1129

89. Sulfate transport via ABC system (periplasm), EC 3.6.3.25
   ATP [cytosol] + H2O [cytosol] + Sulfate [periplasm] -> ADP [cytosol] + H+ [cytosol] + Phosphate [cytosol] + Sulfate [cytosol]
   Genes: (ETEC_2535 and ETEC_2538 and ETEC_2537 and ETEC_2536) or (ETEC_0767 and ETEC_0768 and ETEC_0769) or (ETEC_2535 and ETEC_2537 and ETEC_2536 and ETEC_4186)

90. Thiosulfate transport via ABC system (periplasm), EC 3.6.3.25
   ATP [cytosol] + H2O [cytosol] + Thiosulfate [periplasm] -> ADP [cytosol] + H+ [cytosol] + Phosphate [cytosol] + Thiosulfate [cytosol]
   Genes: (ETEC_2535 and ETEC_2538 and ETEC_2537 and ETEC_2536) or (ETEC_2535 and ETEC_2537 and ETEC_2536 and ETEC_4186)

91. Tungstate transport via ABC system (periplasm), EC 3.6.3.55
   ATP [cytosol] + H2O [cytosol] + Tungstate [periplasm] -> ADP [cytosol] + H+ [cytosol] + Phosphate [cytosol] + Tungstate [cytosol]
   Genes: ETEC_0767 and ETEC_0768 and ETEC_0769

92. Salmochelin S4 Fe III transport via ABC system periplasm
   ATP [cytosol] + H2O [cytosol] + Salmochelin-S4-Fe-III [periplasm] -> ADP [cytosol] + H+ [cytosol] + Phosphate [cytosol] + Salmochelin-S4-Fe-III [cytosol]
   Genes: ETEC_0622 and ETEC_0618 and ETEC_0620 and ETEC_0619

93. Salmochelin S4 Fe III binding spontaneous
   Iron (Fe3+) + Salmochelin-S4 -> Salmochelin-S4-Fe-III  (extracellular space)
   Genes: none (spontaneous)

94. Salmochelin s2 Fe III sequestration
   Iron (Fe3+) + Salmochelin-S2 -> Salmochelin-S2-Fe-III  (extracellular space)
   Genes: none (spontaneous)

95. Salmochelin s2 Fe III transport via ABC system periplasm
   ATP [cytosol] + H2O [cytosol] + Salmochelin-S2-Fe-III [periplasm] -> ADP [cytosol] + H+ [cytosol] + Phosphate [cytosol] + Salmochelin-S2-Fe-III [cytosol]
   Genes: ETEC_0622 and ETEC_0618 and ETEC_0620 and ETEC_0619

96. Cobalt transport in via permease (no H+)
   Co2+ [periplasm] -> Co2+ [cytosol]
   Genes: ETEC_3312 or ETEC_4094

97. Cobalt (Co+2) ABC transporter (periplasm)
   ATP [cytosol] + Co2+ [cytosol] + H2O [cytosol] -> ADP [cytosol] + Co2+ [periplasm] + H+ [cytosol] + Phosphate [cytosol]
   Genes: ETEC_3715

98. Cobalt (Co+2) transport out via proton antiport (periplasm)
   Co2+ [cytosol] + H+ [periplasm] -> Co2+ [periplasm] + H+ [cytosol]
   Genes: ETEC_0756 or ETEC_4184

99. Cadmium (Cd+2) ABC transporter (periplasm), EC 3.6.3.46, 3.6.3.3
   ATP [cytosol] + Cadmium [cytosol] + H2O [cytosol] -> ADP [cytosol] + Cadmium [periplasm] + H+ [cytosol] + Phosphate [cytosol]
   Genes: ETEC_3715

100. Cadmium (+2) transport in via permease (no H+)
   Cadmium [periplasm] -> Cadmium [cytosol]
   Genes: ETEC_3312

101. Cadmium (Cd+2) transport out via proton antiport (periplasm)
   Cadmium [cytosol] + H+ [periplasm] -> Cadmium [periplasm] + H+ [cytosol]
   Genes: ETEC_4184 or ETEC_0756

102. Potassium ABC transporter (periplasm), EC 3.6.3.10, 3.6.3.12
   ATP [cytosol] + H2O [cytosol] + Potassium [periplasm] -> ADP [cytosol] + H+ [cytosol] + Potassium [cytosol] + Phosphate [cytosol]
   Genes: ETEC_0713 and ETEC_0712 and kdpC

103. Potassium transport out via proton antiport (periplasm)
   H+ [periplasm] + Potassium [cytosol] -> H+ [cytosol] + Potassium [periplasm]
   Genes: ETEC_1322 or ETEC_0909 or ETEC_3601 or ETEC_0047

104. Potassium transport in via proton symport (periplasm)
   H+ [periplasm] + Potassium [periplasm] -> H+ [cytosol] + Potassium [cytosol]
   Genes: (ETEC_1395 and ETEC_3541 and ETEC_4124) or ETEC_1352 or (ETEC_1395 and ETEC_3541 and ETEC_0810) or ETEC_4038

105. Manganese (Mn+2) transport out via proton antiport (periplasm)
   H+ [periplasm] + Manganese [cytosol] -> H+ [cytosol] + Manganese [periplasm]
   Genes: ETEC_4184 or ETEC_0756

106. Manganese transport in via permease (no H+)
   Manganese [periplasm] -> Manganese [cytosol]
   Genes: ETEC_3312

107. Nickle (Ni+2) ABC transporter (periplasm), EC 3.6.3.24
   ATP [cytosol] + H2O [cytosol] + Nickel [cytosol] -> ADP [cytosol] + H+ [cytosol] + Nickel [periplasm] + Phosphate [cytosol]
   Genes: ETEC_3715

108. Nickel (+2) transport in via permease (no H+)
   Nickel [periplasm] -> Nickel [cytosol]
   Genes: ETEC_4094

109. Nickle (Ni+2) transport out via proton antiport (periplasm)
   H+ [periplasm] + Nickel [cytosol] -> H+ [cytosol] + Nickel [periplasm]
   Genes: ETEC_4184 or ETEC_0756

110. Nickel transport via ABC system (uptake, periplasm), EC 3.6.3.24
   ATP [cytosol] + H2O [cytosol] + Nickel [periplasm] -> ADP [cytosol] + H+ [cytosol] + Nickel [cytosol] + Phosphate [cytosol]
   Genes: (ETEC_3722 and ETEC_3723 and ETEC_3724 and ETEC_3725 and ETEC_3726) or ETEC_4590

111. Nitrite transport in via proton symport, reversible (periplasm)
   H+ [periplasm] + Nitrite [periplasm] <-> H+ [cytosol] + Nitrite [cytosol]
   Genes: ETEC_3618 or ETEC_1330

112. Nitrate transport in via nitrite antiport (periplasm)
   Nitrite [cytosol] + Nitrate [periplasm] -> Nitrite [periplasm] + Nitrate [cytosol]
   Genes: ETEC_1330

113. Zinc (Zn+2) transport via ABC system (periplasm), EC 3.6.3.5
   ATP [cytosol] + H2O [cytosol] + Zinc [periplasm] -> ADP [cytosol] + H+ [cytosol] + Phosphate [cytosol] + Zinc [cytosol]
   Genes: ETEC_1890 and ETEC_1892 and ETEC_1891

114. Zinc (Zn+2) ABC transporter, efflux (periplasm), EC 3.6.3.5
   ATP [cytosol] + H2O [cytosol] + Zinc [cytosol] -> ADP [cytosol] + H+ [cytosol] + Phosphate [cytosol] + Zinc [periplasm]
   Genes: ETEC_3715

115. Zinc transport in via permease (no H+)
   Zinc [periplasm] -> Zinc [cytosol]
   Genes: ETEC_3312

116. Zinc (Zn+2) transport out via proton antiport (periplasm)
   H+ [periplasm] + Zinc [cytosol] -> H+ [cytosol] + Zinc [periplasm]
   Genes: ETEC_4184 or ETEC_0756

Genes: ETEC_0600, ETEC_0601, ETEC_0602, ETEC_0603, ETEC_3750, ETEC_1129, ETEC_3312, ETEC_4094, ETEC_0119, ETEC_0536, ETEC_3715, ETEC_0151, ETEC_1626, ETEC_1412, ETEC_0756, ETEC_4184, ETEC_1322, ETEC_3461, ETEC_0614, ETEC_0622, ETEC_0618, ETEC_0620, ETEC_0619, ETEC_3307, ETEC_1003, ETEC_3659, ETEC_2510, ETEC_3163, ETEC_3164, ETEC_3165, ETEC_3166, ETEC_4669, ETEC_0149, ETEC_0147, ETEC_0148, ETEC_0713, ETEC_0712, kdpC, ETEC_1395, ETEC_3541, ETEC_4124, ETEC_1352, ETEC_0810, ETEC_4038, ETEC_0909, ETEC_3601, ETEC_0047, ETEC_4590, ETEC_0767, ETEC_0768, ETEC_0769, ETEC_2535, ETEC_2537, ETEC_2536, ETEC_4186, ETEC_2538, ETEC_1290, ETEC_0017, ETEC_0504, ETEC_3722, ETEC_3723, ETEC_3724, ETEC_3725, ETEC_3726, ETEC_3618, ETEC_1330, ETEC_3261, ETEC_4017, ETEC_4016, ETEC_4018, ETEC_4019, ETEC_1310, ETEC_1890, ETEC_1892, ETEC_1891

Subsystem: Inorganic Ion Transport and Metabolism